# selina-4(15),7(11)-diene synthase
EC 4.2.3.181
Class: Lyases > Carbon-oxygen lyases > Acting on phosphates
Systematic name: (2E,6E)-farnesyl-diphosphate diphosphate-lyase (cyclizing, selina-4(15),7(11)-diene-forming)
Also called: SdS

## Reaction
  (2E,6E)-farnesyl diphosphate = selina-4(15),7(11)-diene + diphosphate

## Reactions in KEGG
  trans,trans-Farnesyl diphosphate <=> Selina-4(15),7(11)-diene + Diphosphate (R11846)

## Substrates
  (2E,6E)-farnesyl diphosphate

## Products
  selina-4(15),7(11)-diene; diphosphate

## Comment
  Isolated from the bacteria Streptomyces pristinaespiralis and S. somaliensis.

## Orthologs
  selina-4(15),7(11)-diene synthase (sds, K23044)

## History
  EC 4.2.3.181 created 2017

## References
  Rabe P and Dickschat JS. Rapid chemical characterization of bacterial terpene synthases. Angew Chem Int Ed Engl 52:1810-2 (2013) PMID:23307484
  Baer P et al. Induced-fit mechanism in class I terpene cyclases. Angew Chem Int Ed Engl 53:7652-6 (2014) PMID:24890698
